L-fucose metabolism in Salmonella paratyphi A (strain AKU_12601)

Class: Carbohydrate metabolism

Member: L-fucose mutarotase, gene fucU (SSPA2648), UniProt B5BF33, EC 5.1.3.29
  alpha-L-fucose = beta-L-fucose [RHEA:25580]
  Location: Cytoplasm
  Evidence for the pathway: by sequence model
